MNXR179682: R_Bc35

Reaction: diphosphate + ATP_biomass = ATP
Not balanced or not checked.

The same reaction in each source database:
- ModelSEED rxn31142 (R_Bc35): ATP = PPi + ATP_biomass
